Possible Homo sapiens genes, matched automatically to the figure's text: SF3B1, BAP1, ASXL1, BRCA1

Caption: Cellular functions of proteins commonly mutated in uveal melanoma. Mutations in GNAQ and GNA11 disable GTPase activity (indicated by X), resulting in constitutive activation of downstream signaling pathways, including the mitogen-activated protein kinase (MAPK) pathway. BAP1 encodes an enzyme that removes monoubiquitin moieties (“ub”) from specific substrates, including histone H2A, HCF1, and BRCA1. Interaction of BAP1 with ASXL family members is required for this enzymatic activity. These interactions affect chromatin structure and transcription. The SF3B1 protein is an integral component of both the major U2 and minor U12 spliceosomes. SF3B1 mutations in uveal melanoma alter the splicing of specific RNA transcripts. EIF1AX encodes an essential translation initiation factor required for the formation of proteins from mRNA. Mutations in EIF1AX have not been extensively studied but would be expected to alter the production of proteins that may promote tumor progression. Abbreviations: AKT = protein kinase B; DAG = diacylglycerol; ERK = extracellular signal-regulated kinases; Gα = G alpha subunit; Gαq = G alpha q subunit; GPCR = G protein coupled receptor; MAPK = mitogen-activated protein kinase; mTOR = mammalian target of rapamycin; MEK = mitogen-activated protein kinase/extracellular signal-regulated kinase kinase; PKC = protein kinase C; PIP-2 = phosphatidylinositol biphosphate; PIP3 = phosphatidylinositol (3,4,5)-triphosphate; PLCβ = phosphoinositide-specific phospholipase C beta; RAF = rapidly accelerated fibrosarcoma oncoprotein.
Paper: A Molecular Revolution In Uveal Melanoma: Implications For Patient Care And Targeted Therapy. J. William Harbour, et al. Ophthalmology. ;121(6):1281-1288. PMC4047132, Figure 2
Pathway figure: Cellular functions of proteins commonly mutated in uveal melanoma
